Organism: Rattus norvegicus (Rat)

Member: Cytochrome c oxidase subunit 4 isoform 1, mitochondrial, gene Cox4i1, UniProt P10888
  Location: Mitochondrion inner membrane; Single-pass membrane protein
  Function: Component of the cytochrome c oxidase, the last enzyme in the mitochondrial electron transport chain which drives oxidative phosphorylation. The respiratory chain contains 3 multisubunit complexes succinate dehydrogenase (complex II, CII), ubiquinol-cytochrome c oxidoreductase (cytochrome b-c1 complex, complex III, CIII) and cytochrome c oxidase (complex IV, CIV), that cooperate to transfer electrons derived from NADH and succinate to molecular oxygen, creating an electrochemical gradient over the inner membrane that drives transmembrane transport and the ATP synthase. Cytochrome c oxidase is the component of the respiratory chain that catalyzes the reduction of oxygen to water. Electrons originating from reduced cytochrome c in the intermembrane space (IMS) are transferred via the dinuclear copper A center (CU(A)) of subunit 2 and heme A of subunit 1 to the active site in subunit 1, a binuclear center (BNC) formed by heme A3 and copper B (CU(B)). The BNC reduces molecular oxygen to 2 water molecules using 4 electrons from cytochrome c in the IMS and 4 protons from the mitochondrial matrix.
  Evidence for the pathway: by similarity
Member: Cytochrome c oxidase subunit 4 isoform 2, mitochondrial, gene Cox4i2, UniProt Q91Y94
  Location: Mitochondrion inner membrane; Single-pass membrane protein
  Function: Component of the cytochrome c oxidase, the last enzyme in the mitochondrial electron transport chain which drives oxidative phosphorylation. The respiratory chain contains 3 multisubunit complexes succinate dehydrogenase (complex II, CII), ubiquinol-cytochrome c oxidoreductase (cytochrome b-c1 complex, complex III, CIII) and cytochrome c oxidase (complex IV, CIV), that cooperate to transfer electrons derived from NADH and succinate to molecular oxygen, creating an electrochemical gradient over the inner membrane that drives transmembrane transport and the ATP synthase. Cytochrome c oxidase is the component of the respiratory chain that catalyzes the reduction of oxygen to water. Electrons originating from reduced cytochrome c in the intermembrane space (IMS) are transferred via the dinuclear copper A center (CU(A)) of subunit 2 and heme A of subunit 1 to the active site in subunit 1, a binuclear center (BNC) formed by heme A3 and copper B (CU(B)). The BNC reduces molecular oxygen to 2 water molecules using 4 electrons from cytochrome c in the IMS and 4 protons from the mitochondrial matrix.
  Evidence for the pathway: by similarity
Member: Cytochrome c oxidase subunit 5A, mitochondrial, gene Cox5a, UniProt P11240
  Location: Mitochondrion inner membrane; Peripheral membrane protein; Matrix side
  Function: Component of the cytochrome c oxidase, the last enzyme in the mitochondrial electron transport chain which drives oxidative phosphorylation. The respiratory chain contains 3 multisubunit complexes succinate dehydrogenase (complex II, CII), ubiquinol-cytochrome c oxidoreductase (cytochrome b-c1 complex, complex III, CIII) and cytochrome c oxidase (complex IV, CIV), that cooperate to transfer electrons derived from NADH and succinate to molecular oxygen, creating an electrochemical gradient over the inner membrane that drives transmembrane transport and the ATP synthase. Cytochrome c oxidase is the component of the respiratory chain that catalyzes the reduction of oxygen to water. Electrons originating from reduced cytochrome c in the intermembrane space (IMS) are transferred via the dinuclear copper A center (CU(A)) of subunit 2 and heme A of subunit 1 to the active site in subunit 1, a binuclear center (BNC) formed by heme A3 and copper B (CU(B)). The BNC reduces molecular oxygen to 2 water molecules using 4 electrons from cytochrome c in the IMS and 4 protons from the mitochondrial matrix.
  Evidence for the pathway: by similarity
Member: Cytochrome c oxidase subunit 5B, mitochondrial, gene Cox5b, UniProt P12075
  Location: Mitochondrion inner membrane; Peripheral membrane protein; Matrix side
  Function: Component of the cytochrome c oxidase, the last enzyme in the mitochondrial electron transport chain which drives oxidative phosphorylation. The respiratory chain contains 3 multisubunit complexes succinate dehydrogenase (complex II, CII), ubiquinol-cytochrome c oxidoreductase (cytochrome b-c1 complex, complex III, CIII) and cytochrome c oxidase (complex IV, CIV), that cooperate to transfer electrons derived from NADH and succinate to molecular oxygen, creating an electrochemical gradient over the inner membrane that drives transmembrane transport and the ATP synthase. Cytochrome c oxidase is the component of the respiratory chain that catalyzes the reduction of oxygen to water. Electrons originating from reduced cytochrome c in the intermembrane space (IMS) are transferred via the dinuclear copper A center (CU(A)) of subunit 2 and heme A of subunit 1 to the active site in subunit 1, a binuclear center (BNC) formed by heme A3 and copper B (CU(B)). The BNC reduces molecular oxygen to 2 water molecules using 4 electrons from cytochrome c in the IMS and 4 protons from the mitochondrial matrix.
  Evidence for the pathway: by similarity
Member: Cytochrome c oxidase subunit 6A1, mitochondrial, gene Cox6a1, UniProt P10818
  Location: Mitochondrion inner membrane; Single-pass membrane protein
  Function: Component of the cytochrome c oxidase, the last enzyme in the mitochondrial electron transport chain which drives oxidative phosphorylation. The respiratory chain contains 3 multisubunit complexes succinate dehydrogenase (complex II, CII), ubiquinol-cytochrome c oxidoreductase (cytochrome b-c1 complex, complex III, CIII) and cytochrome c oxidase (complex IV, CIV), that cooperate to transfer electrons derived from NADH and succinate to molecular oxygen, creating an electrochemical gradient over the inner membrane that drives transmembrane transport and the ATP synthase. Cytochrome c oxidase is the component of the respiratory chain that catalyzes the reduction of oxygen to water. Electrons originating from reduced cytochrome c in the intermembrane space (IMS) are transferred via the dinuclear copper A center (CU(A)) of subunit 2 and heme A of subunit 1 to the active site in subunit 1, a binuclear center (BNC) formed by heme A3 and copper B (CU(B)). The BNC reduces molecular oxygen to 2 water molecules unsing 4 electrons from cytochrome c in the IMS and 4 protons from the mitochondrial matrix.
  Evidence for the pathway: by similarity
Member: Cytochrome c oxidase subunit 6A2, mitochondrial, gene Cox6a2, UniProt P10817
  Location: Mitochondrion inner membrane; Single-pass membrane protein
  Function: Component of the cytochrome c oxidase, the last enzyme in the mitochondrial electron transport chain which drives oxidative phosphorylation. The respiratory chain contains 3 multisubunit complexes succinate dehydrogenase (complex II, CII), ubiquinol-cytochrome c oxidoreductase (cytochrome b-c1 complex, complex III, CIII) and cytochrome c oxidase (complex IV, CIV), that cooperate to transfer electrons derived from NADH and succinate to molecular oxygen, creating an electrochemical gradient over the inner membrane that drives transmembrane transport and the ATP synthase. Cytochrome c oxidase is the component of the respiratory chain that catalyzes the reduction of oxygen to water. Electrons originating from reduced cytochrome c in the intermembrane space (IMS) are transferred via the dinuclear copper A center (CU(A)) of subunit 2 and heme A of subunit 1 to the active site in subunit 1, a binuclear center (BNC) formed by heme A3 and copper B (CU(B)). The BNC reduces molecular oxygen to 2 water molecules unsing 4 electrons from cytochrome c in the IMS and 4 protons from the mitochondrial matrix. Plays a role in the assembly and stabilization of complex IV (By similarity).
  Evidence for the pathway: by similarity
Member: Cytochrome c oxidase subunit 6B1, gene Cox6b1, UniProt P80430
  Location: Mitochondrion inner membrane; Peripheral membrane protein; Intermembrane side
  Function: Component of the cytochrome c oxidase, the last enzyme in the mitochondrial electron transport chain which drives oxidative phosphorylation. The respiratory chain contains 3 multisubunit complexes succinate dehydrogenase (complex II, CII), ubiquinol-cytochrome c oxidoreductase (cytochrome b-c1 complex, complex III, CIII) and cytochrome c oxidase (complex IV, CIV), that cooperate to transfer electrons derived from NADH and succinate to molecular oxygen, creating an electrochemical gradient over the inner membrane that drives transmembrane transport and the ATP synthase. Cytochrome c oxidase is the component of the respiratory chain that catalyzes the reduction of oxygen to water. Electrons originating from reduced cytochrome c in the intermembrane space (IMS) are transferred via the dinuclear copper A center (CU(A)) of subunit 2 and heme A of subunit 1 to the active site in subunit 1, a binuclear center (BNC) formed by heme A3 and copper B (CU(B)). The BNC reduces molecular oxygen to 2 water molecules using 4 electrons from cytochrome c in the IMS and 4 protons from the mitochondrial matrix.
  Evidence for the pathway: by similarity
Member: Cytochrome c oxidase subunit 6B2, gene Cox6b2, UniProt Q6YFQ1
  Location: Mitochondrion inner membrane; Peripheral membrane protein; Intermembrane side
  Function: Component of the cytochrome c oxidase, the last enzyme in the mitochondrial electron transport chain which drives oxidative phosphorylation. The respiratory chain contains 3 multisubunit complexes succinate dehydrogenase (complex II, CII), ubiquinol-cytochrome c oxidoreductase (cytochrome b-c1 complex, complex III, CIII) and cytochrome c oxidase (complex IV, CIV), that cooperate to transfer electrons derived from NADH and succinate to molecular oxygen, creating an electrochemical gradient over the inner membrane that drives transmembrane transport and the ATP synthase. Cytochrome c oxidase is the component of the respiratory chain that catalyzes the reduction of oxygen to water. Electrons originating from reduced cytochrome c in the intermembrane space (IMS) are transferred via the dinuclear copper A center (CU(A)) of subunit 2 and heme A of subunit 1 to the active site in subunit 1, a binuclear center (BNC) formed by heme A3 and copper B (CU(B)). The BNC reduces molecular oxygen to 2 water molecules using 4 electrons from cytochrome c in the IMS and 4 protons from the mitochondrial matrix.
  Evidence for the pathway: by similarity
Member: Cytochrome c oxidase subunit 6C-1, gene Cox6c1, UniProt P11950
  Location: Mitochondrion inner membrane; Single-pass membrane protein
  Function: Component of the cytochrome c oxidase, the last enzyme in the mitochondrial electron transport chain which drives oxidative phosphorylation. The respiratory chain contains 3 multisubunit complexes succinate dehydrogenase (complex II, CII), ubiquinol-cytochrome c oxidoreductase (cytochrome b-c1 complex, complex III, CIII) and cytochrome c oxidase (complex IV, CIV), that cooperate to transfer electrons derived from NADH and succinate to molecular oxygen, creating an electrochemical gradient over the inner membrane that drives transmembrane transport and the ATP synthase. Cytochrome c oxidase is the component of the respiratory chain that catalyzes the reduction of oxygen to water. Electrons originating from reduced cytochrome c in the intermembrane space (IMS) are transferred via the dinuclear copper A center (CU(A)) of subunit 2 and heme A of subunit 1 to the active site in subunit 1, a binuclear center (BNC) formed by heme A3 and copper B (CU(B)). The BNC reduces molecular oxygen to 2 water molecules using 4 electrons from cytochrome c in the IMS and 4 protons from the mitochondrial matrix.
  Evidence for the pathway: by similarity
Member: Cytochrome c oxidase subunit 6C-2, gene Cox6c2, UniProt P11951
  Location: Mitochondrion inner membrane; Single-pass membrane protein
  Function: Component of the cytochrome c oxidase, the last enzyme in the mitochondrial electron transport chain which drives oxidative phosphorylation. The respiratory chain contains 3 multisubunit complexes succinate dehydrogenase (complex II, CII), ubiquinol-cytochrome c oxidoreductase (cytochrome b-c1 complex, complex III, CIII) and cytochrome c oxidase (complex IV, CIV), that cooperate to transfer electrons derived from NADH and succinate to molecular oxygen, creating an electrochemical gradient over the inner membrane that drives transmembrane transport and the ATP synthase. Cytochrome c oxidase is the component of the respiratory chain that catalyzes the reduction of oxygen to water. Electrons originating from reduced cytochrome c in the intermembrane space (IMS) are transferred via the dinuclear copper A center (CU(A)) of subunit 2 and heme A of subunit 1 to the active site in subunit 1, a binuclear center (BNC) formed by heme A3 and copper B (CU(B)). The BNC reduces molecular oxygen to 2 water molecules using 4 electrons from cytochrome c in the IMS and 4 protons from the mitochondrial matrix.
  Evidence for the pathway: by similarity
Member: Cytochrome c oxidase subunit 7A2, mitochondrial, gene Cox7a2, UniProt P35171
  Location: Mitochondrion inner membrane; Single-pass membrane protein
  Function: Component of the cytochrome c oxidase, the last enzyme in the mitochondrial electron transport chain which drives oxidative phosphorylation. The respiratory chain contains 3 multisubunit complexes succinate dehydrogenase (complex II, CII), ubiquinol-cytochrome c oxidoreductase (cytochrome b-c1 complex, complex III, CIII) and cytochrome c oxidase (complex IV, CIV), that cooperate to transfer electrons derived from NADH and succinate to molecular oxygen, creating an electrochemical gradient over the inner membrane that drives transmembrane transport and the ATP synthase. Cytochrome c oxidase is the component of the respiratory chain that catalyzes the reduction of oxygen to water. Electrons originating from reduced cytochrome c in the intermembrane space (IMS) are transferred via the dinuclear copper A center (CU(A)) of subunit 2 and heme A of subunit 1 to the active site in subunit 1, a binuclear center (BNC) formed by heme A3 and copper B (CU(B)). The BNC reduces molecular oxygen to 2 water molecules using 4 electrons from cytochrome c in the IMS and 4 protons from the mitochondrial matrix.
  Evidence for the pathway: by similarity
Member: Cytochrome c oxidase subunit 7B, mitochondrial, gene Cox7b, UniProt P80431
  Location: Mitochondrion inner membrane; Single-pass membrane protein
  Function: Component of the cytochrome c oxidase, the last enzyme in the mitochondrial electron transport chain which drives oxidative phosphorylation. The respiratory chain contains 3 multisubunit complexes succinate dehydrogenase (complex II, CII), ubiquinol-cytochrome c oxidoreductase (cytochrome b-c1 complex, complex III, CIII) and cytochrome c oxidase (complex IV, CIV), that cooperate to transfer electrons derived from NADH and succinate to molecular oxygen, creating an electrochemical gradient over the inner membrane that drives transmembrane transport and the ATP synthase. Cytochrome c oxidase is the component of the respiratory chain that catalyzes the reduction of oxygen to water. Electrons originating from reduced cytochrome c in the intermembrane space (IMS) are transferred via the dinuclear copper A center (CU(A)) of subunit 2 and heme A of subunit 1 to the active site in subunit 1, a binuclear center (BNC) formed by heme A3 and copper B (CU(B)). The BNC reduces molecular oxygen to 2 water molecules using 4 electrons from cytochrome c in the IMS and 4 protons from the mitochondrial matrix (By similarity). Plays a role in proper central nervous system (CNS) development in vertebrates (By similarity).
  Evidence for the pathway: by similarity
Member: Cytochrome c oxidase subunit 7C, mitochondrial, gene Cox7c, UniProt P80432
  Location: Mitochondrion inner membrane; Single-pass membrane protein
  Function: Component of the cytochrome c oxidase, the last enzyme in the mitochondrial electron transport chain which drives oxidative phosphorylation. The respiratory chain contains 3 multisubunit complexes succinate dehydrogenase (complex II, CII), ubiquinol-cytochrome c oxidoreductase (cytochrome b-c1 complex, complex III, CIII) and cytochrome c oxidase (complex IV, CIV), that cooperate to transfer electrons derived from NADH and succinate to molecular oxygen, creating an electrochemical gradient over the inner membrane that drives transmembrane transport and the ATP synthase. Cytochrome c oxidase is the component of the respiratory chain that catalyzes the reduction of oxygen to water. Electrons originating from reduced cytochrome c in the intermembrane space (IMS) are transferred via the dinuclear copper A center (CU(A)) of subunit 2 and heme A of subunit 1 to the active site in subunit 1, a binuclear center (BNC) formed by heme A3 and copper B (CU(B)). The BNC reduces molecular oxygen to 2 water molecules using 4 electrons from cytochrome c in the IMS and 4 protons from the mitochondrial matrix.
  Evidence for the pathway: by similarity
Member: Cytochrome c oxidase subunit 8A, mitochondrial, gene Cox8a, UniProt P80433
  Location: Mitochondrion inner membrane; Single-pass membrane protein
  Function: Component of the cytochrome c oxidase, the last enzyme in the mitochondrial electron transport chain which drives oxidative phosphorylation. The respiratory chain contains 3 multisubunit complexes succinate dehydrogenase (complex II, CII), ubiquinol-cytochrome c oxidoreductase (cytochrome b-c1 complex, complex III, CIII) and cytochrome c oxidase (complex IV, CIV), that cooperate to transfer electrons derived from NADH and succinate to molecular oxygen, creating an electrochemical gradient over the inner membrane that drives transmembrane transport and the ATP synthase. Cytochrome c oxidase is the component of the respiratory chain that catalyzes the reduction of oxygen to water. Electrons originating from reduced cytochrome c in the intermembrane space (IMS) are transferred via the dinuclear copper A center (CU(A)) of subunit 2 and heme A of subunit 1 to the active site in subunit 1, a binuclear center (BNC) formed by heme A3 and copper B (CU(B)). The BNC reduces molecular oxygen to 2 water molecules using 4 electrons from cytochrome c in the IMS and 4 protons from the mitochondrial matrix.
  Evidence for the pathway: by similarity
Member: Cytochrome c oxidase subunit 8B, mitochondrial, gene Cox8b, UniProt P16221
  Location: Mitochondrion inner membrane; Single-pass membrane protein
  Function: Component of the cytochrome c oxidase, the last enzyme in the mitochondrial electron transport chain which drives oxidative phosphorylation. The respiratory chain contains 3 multisubunit complexes succinate dehydrogenase (complex II, CII), ubiquinol-cytochrome c oxidoreductase (cytochrome b-c1 complex, complex III, CIII) and cytochrome c oxidase (complex IV, CIV), that cooperate to transfer electrons derived from NADH and succinate to molecular oxygen, creating an electrochemical gradient over the inner membrane that drives transmembrane transport and the ATP synthase. Cytochrome c oxidase is the component of the respiratory chain that catalyzes the reduction of oxygen to water. Electrons originating from reduced cytochrome c in the intermembrane space (IMS) are transferred via the dinuclear copper A center (CU(A)) of subunit 2 and heme A of subunit 1 to the active site in subunit 1, a binuclear center (BNC) formed by heme A3 and copper B (CU(B)). The BNC reduces molecular oxygen to 2 water molecules using 4 electrons from cytochrome c in the IMS and 4 protons from the mitochondrial matrix.
  Evidence for the pathway: by similarity
Member: Cytochrome c oxidase subunit 8C, mitochondrial, gene Cox8c, UniProt Q7TNN2
  Location: Mitochondrion inner membrane; Single-pass membrane protein
  Function: Component of the cytochrome c oxidase, the last enzyme in the mitochondrial electron transport chain which drives oxidative phosphorylation. The respiratory chain contains 3 multisubunit complexes succinate dehydrogenase (complex II, CII), ubiquinol-cytochrome c oxidoreductase (cytochrome b-c1 complex, complex III, CIII) and cytochrome c oxidase (complex IV, CIV), that cooperate to transfer electrons derived from NADH and succinate to molecular oxygen, creating an electrochemical gradient over the inner membrane that drives transmembrane transport and the ATP synthase. Cytochrome c oxidase is the component of the respiratory chain that catalyzes the reduction of oxygen to water. Electrons originating from reduced cytochrome c in the intermembrane space (IMS) are transferred via the dinuclear copper A center (CU(A)) of subunit 2 and heme A of subunit 1 to the active site in subunit 1, a binuclear center (BNC) formed by heme A3 and copper B (CU(B)). The BNC reduces molecular oxygen to 2 water molecules using 4 electrons from cytochrome c in the IMS and 4 protons from the mitochondrial matrix.
  Evidence for the pathway: by similarity
Member: Cytochrome c oxidase subunit 1, gene Mt-co1, UniProt P05503, EC 7.1.1.9
  4 Fe(II)-[cytochrome c] + O2 + 8 H(+)(in) => 4 Fe(III)-[cytochrome c] + 2 H2O + 4 H(+)(out) [RHEA:11436]
  Cofactors: heme, Cu cation
  Location: Mitochondrion inner membrane; Multi-pass membrane protein
  Function: Component of the cytochrome c oxidase, the last enzyme in the mitochondrial electron transport chain which drives oxidative phosphorylation. The respiratory chain contains 3 multisubunit complexes succinate dehydrogenase (complex II, CII), ubiquinol-cytochrome c oxidoreductase (cytochrome b-c1 complex, complex III, CIII) and cytochrome c oxidase (complex IV, CIV), that cooperate to transfer electrons derived from NADH and succinate to molecular oxygen, creating an electrochemical gradient over the inner membrane that drives transmembrane transport and the ATP synthase. Cytochrome c oxidase is the component of the respiratory chain that catalyzes the reduction of oxygen to water. Electrons originating from reduced cytochrome c in the intermembrane space (IMS) are transferred via the dinuclear copper A center (CU(A)) of subunit 2 and heme A of subunit 1 to the active site in subunit 1, a binuclear center (BNC) formed by heme A3 and copper B (CU(B)). The BNC reduces molecular oxygen to 2 water molecules using 4 electrons from cytochrome c in the IMS and 4 protons from the mitochondrial matrix.
  Evidence for the pathway: by similarity

Pathway: oxidative phosphorylation (energy metabolism) in Rattus norvegicus (Rat).
